SynGO synapse annotation of Gabrb1
GO-CAM causal activity model. Organism: Rattus norvegicus.
Rationale: GABA B1 subunit detection in Globus pallidus synapses 8/9/2017 Pim - Literal "Most synapse-associated GABAB1 immunogold particles (87%) were observed at perisynaptic sites on the presynaptic (17%) or postsynaptic (70%) membrane (Figs. 2A,B, 4A). In contrast, at symmetric synapses, most (90%) synapse-associated GABAB1 immunogold particles were localized in the main body of the synapse (Fig. 2C-E), accounting for 34% on presynaptic and 56% on postsynaptic membrane (Fig. 4A).". Experimental description: p.341: Sprague-Dawley rats (Charles River, Margate, Kent; 200 -250 g) used in the present study were maintained on a 12 hour light/dark cycle with free access to food and water. Environmental conditions for housing of the rats, and all procedures performed on them, were in accordance with the Animals (Scientific Procedures) Act 1986 (UK) and in accordance with the European Communities Council Directive (80/609/EEC). All efforts were made to minimize the suffering of the animals. -- Highlighted 11 Aug 2017
Gene products: Gabrb1

Annotated activities:
1. activity of Gabrb1 [PMID 15174078]
   occurs in: presynaptic active zone membrane (part of GABA-ergic synapse (part of globus pallidus)) [PMID 15174078]